TUBGCP4 (Homo sapiens): relations recorded in Comparative Toxicogenomics Database
Pathway Commons computed the links between genes from records about chemicals. Many just mean that two genes share a chemical or a treatment in the cited papers.

TUBGCP4 is affected by CGP 52608 [PMID 28238834]; Enterolactone [PMID 19167446]; Resveratrol [PMID 19167446, 23557933]; aflatoxin B1 [PMID 27153756]; cobalt dichloride [PMID 19320972]; coumestrol [PMID 19167446]; cyclosporin A [PMID 25562108]; doxorubicin [PMID 29803840]; ivermectin [PMID 32959892]; ozone [PMID 35430440]; phenobarbital [PMID 19159669]; sunitinib [PMID 31533062]; temozolomide [PMID 31758290]; valproic acid [PMID 23179753, 25979313, 27188386].
TUBGCP4 is in a complex with RORA.